Curated chemical-gene interactions, Comparative Toxicogenomics Database
Organism: organism not stated

The compound results in increased activity of protein:
- NR3C1, THRA (PMID 20967578)
- THRB (PMID 18092857)

The compound results in increased expression of mRNA:
- THIBZ.S (PMID 24449421)
- THRB (PMID 23399300)

The compound results in decreased acetylation of protein:
- PPARGC1A (PMID 23209300)

The compound results in decreased activity of protein:
- SREBF1 (PMID 23209300)

Interactions in context:
- PPARGC1A protein affects the reaction [the compound results in increased expression of CPT1A] (PMID 23209300)
- the compound promotes the reaction [SIRT1 protein binds to CPT1A promoter] (PMID 23209300)
- DIO1 protein results in increased chemical synthesis of the compound (PMID 16935842)
- DIO2 protein results in increased chemical synthesis of the compound (PMID 16935842)
- DIO3 protein results in increased metabolism of and results in decreased activity of the compound (PMID 16935842)
- the compound binds to [ITGA5 protein binds to ITGB3 protein] (PMID 16384862)
- 2-(2-amino-3-methoxyphenyl)-4H-1-benzopyran-4-one inhibits the reaction [the compound promotes the reaction [SRC protein binds to ITGB3 protein]] (PMID 22227104)
- AG 1879 inhibits the reaction [the compound promotes the reaction [SRC protein binds to ITGB3 protein]] (PMID 22227104)
- bisphenol A inhibits the reaction [the compound promotes the reaction [SRC protein binds to ITGB3 protein]] (PMID 22227104)
- tetraiodothyroacetic acid inhibits the reaction [the compound promotes the reaction [SRC protein binds to ITGB3 protein]] (PMID 22227104)
- the compound promotes the reaction [SRC protein binds to ITGB3 protein] (PMID 22227104)
- desethylamiodarone inhibits the reaction [the compound promotes the reaction [NCOA2 protein binds to THRB protein]] (PMID 11007966)
- the compound promotes the reaction [NCOA2 protein binds to THRB protein] (PMID 11007966)
- NCOR1 protein inhibits the reaction [the compound results in increased activity of THRB protein] (PMID 22227104)
- the compound inhibits the reaction [NCOR2 protein binds to and results in decreased activity of THRB protein] (PMID 22227104)
- PPARGC1A protein affects the reaction [the compound results in increased expression of PDK4] (PMID 23209300)
- ioxynil inhibits the reaction [the compound promotes the reaction [POLR2A protein modified form binds to THRB exon]] (PMID 24449421)
- ioxynil inhibits the reaction [the compound promotes the reaction [POLR2A protein modified form binds to THRB promoter]] (PMID 24449421)
- tetrabromobisphenol A inhibits the reaction [the compound promotes the reaction [POLR2A protein modified form binds to THRB exon]] (PMID 24449421)
- tetrabromobisphenol A inhibits the reaction [the compound promotes the reaction [POLR2A protein modified form binds to THRB promoter]] (PMID 24449421)
- the compound promotes the reaction [POLR2A protein modified form binds to THIBZ.S exon] (PMID 24449421)
- the compound promotes the reaction [POLR2A protein modified form binds to THIBZ.S promoter] (PMID 24449421)
- the compound promotes the reaction [POLR2A protein modified form binds to THRB exon] (PMID 24449421)
- the compound promotes the reaction [POLR2A protein modified form binds to THRB promoter] (PMID 24449421)
- PPARGC1A protein affects the susceptibility to the compound (PMID 23209300)
- SIRT1 protein affects the reaction [the compound results in decreased acetylation of PPARGC1A protein] (PMID 23209300)
- SIRT1 protein affects the reaction [the compound results in decreased activity of SREBF1 protein] (PMID 23209300)
- ioxynil inhibits the reaction [the compound results in increased expression of THIBZ.S mRNA] (PMID 24449421)
- tetrabromobisphenol A inhibits the reaction [the compound results in increased expression of THIBZ.S mRNA] (PMID 24449421)
- Flame Retardants inhibits the reaction [the compound results in increased activity of THRA protein] (PMID 20967578)
- hexabromocyclododecane inhibits the reaction [the compound results in increased activity of THRA protein] (PMID 20967578)
- bisphenol A inhibits the reaction [the compound results in increased activity of THRB protein] (PMID 22227104)
- Dibutyl Phthalate inhibits the reaction [the compound results in increased activity of THRB protein] (PMID 19643168)
- Diethylhexyl Phthalate inhibits the reaction [the compound results in increased activity of THRB protein] (PMID 19643168)
- Flame Retardants inhibits the reaction [the compound results in increased activity of THRB protein] (PMID 20967578)
- hexabromocyclododecane inhibits the reaction [the compound results in increased activity of THRB protein] (PMID 20967578)
- ioxynil inhibits the reaction [the compound results in increased expression of THRB mRNA] (PMID 24449421)
- monobutyl phthalate inhibits the reaction [the compound results in increased activity of THRB protein] (PMID 19643168)
- perfluorooctanoic acid inhibits the reaction [the compound results in increased expression of THRB mRNA] (PMID 23399300)
- tetrabromobisphenol A inhibits the reaction [the compound results in increased expression of THRB mRNA] (PMID 24449421)

Effects on cell and tissue processes:
- the compound results in increased lipid biosynthetic process, in Fetus, Hepatocytes, Cells, Cultured (PMID 2667643)
- the compound affects regulation of fatty acid oxidation, in Mitochondria (PMID 23209300)
- the compound affects regulation of gluconeogenesis, in Mitochondria (PMID 23209300)

Compound: Triiodothyronine (MeSH D014284)
